Relations of Homo sapiens IARS1 in PathBank, through Pathway Commons
Pathway Commons derived these pairs by rule from the database's reactions. Any PMIDs belong to those reactions, and may not test the pair.

IARS1 catalyses a step that precedes the step catalysed by ADSL; AK1; AMPD1 [PMID 1429593, 8052601, 8078941, 8188258, 8449960, 9278442 and 5 more]; APRT; ASNS; DARS1; ENPP1; EPRS1; NARS1; PRPS1L1; SEPHS2.